2-Aminopurine
Homo sapiens, Comparative Toxicogenomics Database, MeSH D015075

2-Aminopurine results in decreased activity of protein:
- EIF2AK2 (PMID 12890478)

2-Aminopurine results in decreased phosphorylation of protein:
- EIF2AK2 (PMID 16324719)

Interactions in context:
- 2-Aminopurine inhibits the reaction [deoxynivalenol results in increased expression of CXCL8 mRNA] (PMID 18599499)
- 2-Aminopurine inhibits the reaction [deoxynivalenol results in increased expression of CXCL8 protein] (PMID 18599499)
- 2-Aminopurine inhibits the reaction [[IFNB1 results in increased expression of EIF2AK2 protein] which results in decreased susceptibility to Mercuric Chloride] (PMID 16324719)
